MNXR155751: Digalactosyl-diacylglycerol galactohydrolase (14:0/16:0)

Reaction: Digalactosyl-diacylglycerol(14:0/16:0) + H2O = 1,2-Diacyl-3-O-galactosyl-sn-glycerol(14:0/16:0) + D-Galactose
Not balanced or not checked.
Compounds:
- Digalactosyl-diacylglycerol(14:0/16:0) (MNXM1092838; biggM:dgdg140160)
- H2O (WATER; mnx:WATER), H2O, charge 0, SMILES [H]O[H]
- 1,2-Diacyl-3-O-galactosyl-sn-glycerol(14:0/16:0) (MNXM1093362; biggM:mgdg140160)
- D-Galactose (MNXM1364488; biggM:gal), C6H12O6, charge 0, SMILES OC[C@H]1O[C@H](O)[C@H](O)[C@@H](O)[C@H]1O

The same reaction in each source database:
- BiGG DGDGGH_MYRS_PALM_c (Digalactosyl-diacylglycerol galactohydrolase (14:0/16:0)): D-Galactose + 1,2-Diacyl-3-O-galactosyl-sn-glycerol(14:0/16:0) = H2O H2O + Digalactosyl-diacylglycerol(14:0/16:0)
